Organism: Homo sapiens
Source: PhosphoSitePlus regulatory sites

Modified sites with a known effect (16):
- K5 acetylation: ___PEPSkSAPAPKK | domain Histone | process: cell cycle regulation; carcinogenesis, induced; chromatin organization, altered; transcription, induced; transcription, altered | PMID 16283522; 19883641
- K12 acetylation: KSAPAPKkGSKKAIT | domain Histone | process: transcription, altered | PMID 16283522
- S14 phosphorylation: APAPKKGsKKAITKA | domain Histone | function: molecular association, regulation; intracellular localization | process: cell cycle regulation | protein binding: CCND1 (induced) | note: cytokinesis, HIPK2/H2B activities at the midbod | PMID 28740074; 38191593
- K15 acetylation: PAPKKGSkKAITKAQ | domain Histone | function: molecular association, regulation | process: cell cycle regulation; carcinogenesis, induced; chromatin organization, altered; transcription, induced; transcription, altered | protein binding: polybromo 1 (induced) | PMID 16283522; 19883641; 20368734
- K20 acetylation: GSKKAITkAQKKDGK | domain Histone | process: transcription, altered | PMID 16283522; 17560255
- K24 acetylation: AITKAQKkDGKKRKR | domain Histone | function: molecular association, regulation | protein binding: polybromo 1 (induced) | note: varying site specificity binding for each bromodomain 1-6 | PMID 20368734
- S32 phosphorylation: DGKKRKRsRKESYSI | domain Histone | process: cell growth, induced; translation, induced | note: transformation | PMID 21646345
- K34 ubiquitylation: KKRKRSRkESYSIYV | domain Histone | function: protein conformation | process: chromatin organization, altered | note: H2BK34ub induces a similar orientation and interaction pattern of Dot1L as H2BK120ub, direct interaction with Dot1L occurs  with H2BK120ub;  H2BK34ub  induces DNA and histone distortion around the modified site.; widens the DNA gyre gap in the nucleosome, facilitates dinucleosome formation, stabilizes dinucleosome stacks;  H2BK120-ub does not alter any of these properties | PMID 35739357; 36112542
- S36 phosphorylation: RKRSRKEsYSIYVYK | domain Histone | function: methylation | process: cell differentiation, induced; transcription, inhibited | note: enriched presence of EZH2 and H3K27me3 at Wnt gene promoters, suppresses the expression of Wnt genes | PMID 27151441
- S112 phosphorylation: ELAKHAVsEGTKAVT | function: ubiquitination | PMID 29643390
- S112 O-GlcNAc: ELAKHAVsEGTKAVT | function: intracellular localization | process: transcription, induced | note: Dot1L is recruited OGT to chromatin to enhance histone H2B S112 O-GlcNAc and increases H2B K120 ubiquitination | PMID 35690146
- K116 acetylation: HAVSEGTkAVTKYTS | function: molecular association, regulation | protein binding: polybromo 1 (induced) | note: varying site specificity binding for each bromodomain 1-6 | PMID 20368734
- K120 ubiquitylation: EGTKAVTkYTSSK__ | function: protein stabilization; molecular association, regulation; ubiquitination; intracellular localization; methylation; protein conformation | process: cell cycle regulation; carcinogenesis, induced; carcinogenesis, inhibited; cell growth, inhibited; cell motility, inhibited; transcription, induced; transcription, altered; DNA repair, induced; cell growth, induced; chromatin organization, altered; autophagy, inhibited; transcription, inhibited | protein binding: SMARCC1 (induced); USP44 (disrupted); SMARCA4 (induced); NBS1 (induced); SMARCB1 (induced); DOT1L (induced); BRCA1 (induced) | other binding: DNA (induced) | note: UBR7 monoubiquitinatesf histone H2BK120, which affects binding of H2BK120ub on Keap1 promoter inducing transcription; Dot1L is recruited OGT to chromatin to enhance histone H2B S112 O-GlcNAc and increases H2B K120 ubiquitination; reduced ubiquitylation level indicated autophagy induction; polyubiquitylation at multiple sites including K120, and monoubiquitylation leads to activation of transcription,  K11-linked and K11/K48-branched chains-active APC/C, accumulated at specific genes in mitotic hESCs  co-occupied by WDR5 and TBP; p53 target genes including PPM1D, BTG2, PLK2, MDM2, p21Cip1 and PUMA, genes related to ERK/MAPK signalling;  enrichment of H2Bk120 is associated with transcriptional elongation and gene expression levels following DNA damage; linc-RA1 stabilized the level of H2B K120 monoubiquitination, inhibiting the interaction of  H2BK120 and USP44, which inhibits autophagy; inc-RA1 stabilizes the level of H2Bub1 by inhibiting the interaction between H2Bub1 and USP44, inhibiting autophagy; ubiquitin and nucleosome acidic patch binding by DOT1L are required for cell proliferation in a leukemia model | PMID 16307923; 16713563; 21362548; 23933260; 26240340; 27132940; 29386125; 29507117; 30563893; 32051583; 32076268; 32458023; 32934196; 35078192; 35172132; 35690146; 35739357; 36419136
- K120 acetylation: EGTKAVTkYTSSK__ | function: molecular association, regulation | protein binding: polybromo 1 (induced) | note: varying site specificity binding for each bromodomain 1-6 | PMID 20368734
- S123 phosphorylation: KAVTKYTsSK_____ | function: ubiquitination | PMID 29643390
- K125 ubiquitylation: VTKYTSSk_______ | function: molecular association, regulation; intracellular localization | process: DNA repair, induced | note: RNF20-RNF40 is required for retention of XRCC4 at DSB sites | PMID 21362549

Protein: H2BC3 (H2B clustered histone 3)
Protein type: DNA-binding
UniProt: P33778
